CP-654577
Homo sapiens, Comparative Toxicogenomics Database, MeSH C477330

CP-654577 results in decreased expression of protein:
- CCND2, CCND3, CCNE1, MAPK14 (PMID 12907618)

CP-654577 results in decreased phosphorylation of protein:
- ERBB2, MAPK1, MAPK3, RB1 (PMID 12907618)

CP-654577 results in increased expression of protein:
- CDKN1B (PMID 12907618)

CP-654577 results in decreased activity of protein:
- ERBB2 (PMID 12907618)

Interactions in context:
- CP-654577 results in decreased phosphorylation of and results in decreased activity of AKT1 protein (PMID 12907618)
